Peptidyl-prolyl cis-trans isomerase A (ppiA, b3363, UniProt P0AFL3); also called PPIase A, Cyclophilin A, Rotamase A

Organism: Escherichia coli K-12 MG1655
EC: 5.2.1.8
Location: Periplasm
General function: Posttranslational modification, protein turnover, chaperones
Specific function: PPIases accelerate the folding of proteins. It catalyzes the cis-trans isomerization of proline imidic peptide bonds in oligopeptides

Reactions:
Peptidylproline (omega = 180) <=> Peptidylproline (omega = 0)

Pathways:
Cationic antimicrobial peptide (CAMP) resistance (eco01503)

Gene Ontology:
Function: catalytic activity; cis-trans isomerase activity; isomerase activity; peptidyl-prolyl cis-trans isomerase activity
Process: cellular protein metabolic process; macromolecule metabolic process; metabolic process; protein folding; protein metabolic process

References:
PMID 9278503, PMID 8130188, PMID 1606970, PMID 8180197, PMID 2007139, PMID 16738553, PMID 2546924, PMID 2001362, PMID 2190212, PMID 2403545